ATG4B: innate immunity interactions
Curated in InnateDB. Organism: Homo sapiens.

Cleavage reaction involving ATG4B and Gabarapl1 (protein cleavage). protease assay, epithelial cell, embryonic kidney cell line, PMID 16704426
Cleavage reaction involving GABARAP and ATG4B (protein cleavage; ATG4B as enzyme, GABARAP as enzyme target). protease assay, epithelial cell, embryonic kidney cell line, PMID 15187094
Cleavage reaction involving GABARAPL1 and ATG4B (cleavage reaction; ATG4B as enzyme, GABARAPL1 as enzyme target). protease assay, PMID 19549685
Cleavage reaction involving GABARAPL2 and ATG4B (cleavage reaction; ATG4B as enzyme, GABARAPL2 as enzyme target). protease assay, PMID 19549685
Cleavage reaction involving GABARAPL2 and ATG4B (protein cleavage; ATG4B as enzyme, GABARAPL2 as enzyme target). protease assay, epithelial cell, embryonic kidney cell line, PMID 15187094
Cleavage reaction involving MAP1LC3A and ATG4B (protein cleavage; ATG4B as enzyme, MAP1LC3A as enzyme target). protease assay, epithelial cell, embryonic kidney cell line, PMID 15187094
Cleavage reaction involving MAP1LC3B and ATG4B (cleavage reaction; ATG4B as enzyme, MAP1LC3B as enzyme target). protease assay, PMID 19549685; protease assay, PMID 19322194; nuclear magnetic resonance, PMID 19322194
Cleavage reaction involving MAP1LC3B and ATG4B (protein cleavage; ATG4B as enzyme, MAP1LC3B as enzyme target). protease assay, epithelial cell, embryonic kidney cell line, PMID 15355958